MNXR158291: Palmitoyl Coenzyme A Hydrolase

Reaction: nonadecanoyl-CoA + H2O = nonadecanoate + H(+) + CoA
Mass and charge balanced.
Compounds:
- nonadecanoyl-CoA (MNXM1103983; chebi:75105), C40H68N7O17P3S, charge -4, SMILES CCCCCCCCCCCCCCCCCCC(=O)SCCNC(=O)CCNC(=O)[C@H](O)C(C)(C)COP(=O)([O-])OP(=O)([O-])OC[C@H]1O[C@@H](N2C=NC3=C2N=CN=C3N)[C@H](O)[C@@H]1OP(=O)([O-])[O-]
- H2O (WATER; mnx:WATER), H2O, charge 0, SMILES [H]O[H]
- nonadecanoate (MNXM1106852; chebi:78796), C19H37O2, charge -1, SMILES CCCCCCCCCCCCCCCCCCC(=O)[O-]
- H(+) (MNXM1; mnx:PROTON), H, charge 1, SMILES [H+]
- CoA (MNXM727276; chebi:57287), C21H32N7O16P3S, charge -4, SMILES CC(C)(COP(=O)([O-])OP(=O)([O-])OC[C@H]1O[C@@H](N2C=NC3=C2N=CN=C3N)[C@H](O)[C@@H]1OP(=O)([O-])[O-])[C@@H](O)C(=O)NCCC(=O)NCCS

The same reaction in each source database:
- BiGG HMR_0280 (Palmitoyl Coenzyme A Hydrolase): Coenzyme A + H+ + Nonadecanoic Acid = H2O H2O + Nonadecanoyl Coenzyme A
- VMH HMR_0280: Water + Nonadecanoyl Coenzyme A => h + Coenzyme A + Nonadecanoic acid
